MNXR206360: reaction in the MetaNetX namespace

Reaction: 1-phosphatidyl-1D-myo-inositol 3,4-bisphosphate(5-) + phosphate = Phosphatidylinositol-3,4,5-trisphosphate + H2O
Not balanced or not checked.
Compounds:
- 1-phosphatidyl-1D-myo-inositol 3,4-bisphosphate(5-) (MNXM1564050; vmhM:pail34p_hs), C11H14O19P3*2, charge -5, SMILES [*]C(=O)OC[C@H](COP(=O)([O-])O[C@H]1[C@H](O)[C@@H](O)[C@H](OP(=O)([O-])[O-])[C@@H](OP(=O)([O-])[O-])[C@H]1O)OC([*])=O
- phosphate (MNXM9; chebi:43474), HO4P, charge -2, SMILES [H]OP(=O)([O-])[O-]
- Phosphatidylinositol-3,4,5-trisphosphate (MNXM726368; hmdb:HMDB0004249), C12H24O22P4, charge 0, SMILES CC(=O)OC(COP(=O)(O)O[C@H]1[C@H](O)[C@@H](OP(=O)(O)O)[C@H](OP(=O)(O)O)[C@@H](OP(=O)(O)O)[C@H]1O)OC(C)=O
- H2O (WATER; mnx:WATER), H2O, charge 0, SMILES [H]O[H]

The same reaction in each source database:
- VMH PI345P5P: Water + 1-phosphatidyl-1D-myo-inositol 3,4,5-trisphosphate(7-) => hydrogenphosphate + 1-phosphatidyl-1D-myo-inositol 3,4-bisphosphate(5-)
- VMH PI345P5Pn: Water + 1-phosphatidyl-1D-myo-inositol 3,4,5-trisphosphate(7-) => hydrogenphosphate + 1-phosphatidyl-1D-myo-inositol 3,4-bisphosphate(5-)
